Type: protein
Organism: Homo sapiens

Targets:
[this protein] up-regulates Actin_cytoskeleton_reorganization (phenotype) (indirect). PMID 17243894
[this protein] stabilizes F-actin_assembly (phenotype) by binding. PMID 27871158
[this protein] down-regulates the activity of PTK2 by binding. PMID 16291744

Regulator: ACTN1
Identifier: P12814
Protein name: Alpha-actinin-1